Curated chemical-gene interactions, Comparative Toxicogenomics Database
Organism: Homo sapiens

Interactions in context:
- the compound inhibits the reaction [Lipopolysaccharides results in increased secretion of CXCL8 protein] (PMID 23359665)
- the compound inhibits the reaction [Tetradecanoylphorbol Acetate results in increased activity of MMP9 protein] (PMID 23359665)
- the compound inhibits the reaction [Lipopolysaccharides results in increased secretion of TNF protein] (PMID 23359665)

Compound: solithromycin (MeSH C547755)
